Organism: Homo sapiens

Ligands in cell-cell communication lists:
1. Acetylcholine (made or released through SLC10A4+CHAT): listed by CellPhoneDB v5; Signaling by Choline acetyltransferase; ligand-receptor
2. Acetylcholine (made or released through SLC18A3+CHAT): listed by CellPhoneDB v5; Signaling by Choline acetyltransferase; ligand-receptor
3. Acetylcholine (made or released through SLC5A7+CHAT): listed by CellPhoneDB v5; Signaling by Choline acetyltransferase; ligand-receptor
4. CHAT+SLC10A4: listed by OmniPath ligrecextra; PMID 25176177, 33674322
5. CHAT+SLC18A3: listed by OmniPath ligrecextra; PMID 33674322
6. CHAT+SLC5A7: listed by OmniPath ligrecextra
7. SLC10A4+SLC10A4+CHAT: listed by CellChatDB v2; Ach signalling; non-protein signaling; PMID 33674322, 25176177
8. SLC18A3+CHAT: listed by CellChatDB v2; Ach signalling; non-protein signaling; PMID 33674322

Receptor: CHRNA3+CHRNB4